# CASP1 (caspase 1)

Organism: Homo sapiens
Source: PhosphoSitePlus regulatory sites

Modified sites with a known effect (1):
- S376 phosphorylation: IFRKVRFsFEQPDGR | domain Peptidase_C14 | function: enzymatic activity, induced | PMID 15561713

Protein type: Apoptosis; EC 3.4.22.36; Protease
UniProt: P29466
